Complex: CSL-Notch-Mastermind transcription factor complex
Organism: Caenorhabditis elegans
Complex Portal accession: CPX-3152
Also called: CSL-NotchIC-Mastermind complex; lin12-lag1-lag3 complex; lin12-lag1-sel8 complex
Assembly: Homotrimer

Transcriptional activation complex. Assembles in the nucleus following engagement of a Notch receptor ligand which results in the release of the intracellular portion of Notch (ICN, NICD or Notch-Intra) from the membrane allowing this to translocate to the nucleus. The complex binds to the promoter of genes containing a conserved pair of CSL binding sites in a psuedo-symmetrical head-to-head orientation that are separated by 15-19 base pairs - a Su(H)-paired site or sequence paired site (SPS).

Properties: CSL/lag-1 simultaneously mediates interactions with Notch/lin-12 cytoplasmic domain, Mastermind/sel-8 and DNA. Mastermind/sel-8 adopts a bent helical conformation, with its N-terminal helical region forming a tripartite complex with ankyrin repeats 3-7 of the Notch cytoplasmic domain (NotchIC) and the C-terminal domain of CSL/lag-1, while the C-terminal helix of Mastermind/sel-8 interacts with the N-terminal domain of CSL/lag-1. The cytoplasmic domain of Notch/lin-12 interacts with CSL/lag-1 through its RAM (RBP-jkappa-associated molecule) domain and ankyrin repeats domains binding to the beta-trefoil c-terminal domain of CSL/lag-1.

Gene Ontology: DNA-binding transcription activator activity, RNA polymerase II-specific (GO:0001228); positive regulation of transcription, DNA-templated (GO:0045893); Notch signaling pathway (GO:0007219); sequence-specific DNA binding (GO:0043565); CSL-Notch-Mastermind transcription factor complex (GO:1990433); nucleus (GO:0005634)

Components:
lin-12 (Protein lin-12, UniProt P14585), 1 copy
sel-8 (Protein lag-3, UniProt Q09260), 1 copy
lag-1 (Suppressor of hairless protein homolog, UniProt V6CLJ5), 1 copy

Ligands: lag-2 (P45442)
PDB structures: 2fo1
Evidence: physical interaction evidence used in manual assertion (ECO:0000353); intact:EBI-905391
References: PMID 16530045